Reaction catalysed:
- 5-amino-4-chloro-2-(2,3-dihydroxyphenyl)pyridazin-3(2H)-one + O2 = 5-amino-4-chloro-2-(2-hydroxymuconoyl)pyridazin-3(2H)-one + 2 H(+)
Rhea reactions: 5-amino-4-chloro-2-(2,3-dihydroxyphenyl)pyridazin-3(2H)-one + O2 = 5-amino-4-chloro-2-(2-hydroxymuconoyl)pyridazin-3(2H)-one + 2 H(+) (RHEA:20449)

This is EC 1.13.11.36, chloridazon-catechol dioxygenase.
Class: Oxidoreductases (EC 1.-.-.-) > Acting on single donors with incorporation of molecular oxygen (oxygenases). The oxygen incorporated need not be derived from O2 (EC 1.13.-.-) > With incorporation of two atoms of oxygen (EC 1.13.11.-)
Comments:
- Involved in the breakdown of the herbicide chloridazon.
- Not identical with EC 1.13.11.1, EC 1.13.11.2 or EC 1.13.11.5.
